Guard_cell, seedling
Zea mays, GreenCells

Tissue: seedling

Published markers (4):
- Zm00001d002603:  -; https://doi.org/10.1016/j.cell.2021.04.014
- Zm00001d019855:  -; https://doi.org/10.1016/j.cell.2021.04.014
- Zm00001d039386:  -; https://doi.org/10.1016/j.cell.2021.04.014
- Zm00001d053446:  -; https://doi.org/10.1016/j.cell.2021.04.014
